A KEGG ortholog group

Functional classification:
* KEGG Orthology (KO) > Brite Hierarchies > Protein families: signaling and cellular processes > Cytoskeleton proteins
* Cytoskeleton proteins > Eukaryotic cytoskeleton proteins > Actin filaments / Microfilaments > Actin-binding proteins > Others

Name of this ortholog: dihydropyrimidinase-related protein 3
KEGG ortholog K28087
Symbol: DPYSL3, CRMP4

Genes in model organisms:
* Homo sapiens (human): DPYSL3
* Mus musculus (house mouse): Dpysl3
* Rattus norvegicus (rat): Dpysl3
* Danio rerio (zebrafish): dpysl3

Cross-references:
* GO: 0031005

References:
* Quinn CC et al. TUC-4b, a novel TUC family variant, regulates neurite outgrowth and associates with vesicles in the growth cone. J Neurosci 23:2815-23 (2003) PMID:12684468
* Nakamura F et al. Amino- and carboxyl-terminal domains of Filamin-A interact with CRMP1 to mediate Sema3A signalling. Nat Commun 5:5325 (2014) PMID:25358863
